Type: synthetic organic

Targets:
- Guanylyl cyclase, α1β1 [GUCY1A1|GUCY1B1] (activator, activation, selective; human; PMID 12086987)
- Guanylyl cyclase, α2β1 [GUCY1A2|GUCY1B1] (activator, activation, selective; human; PMID 12086987)

Ligand: cinaciguat